Glycocholic Acid (part 7 of 11)
Homo sapiens, Comparative Toxicogenomics Database, MeSH D006000

- [nefazodone co-treated with Glycochenodeoxycholic Acid co-treated with Deoxycholic Acid co-treated with Chenodeoxycholic Acid co-treated with Glycodeoxycholic Acid co-treated with Glycocholic Acid] results in increased expression of JUN mRNA (PMID 32152650)
- [Atazanavir Sulfate co-treated with Glycochenodeoxycholic Acid co-treated with Deoxycholic Acid co-treated with Chenodeoxycholic Acid co-treated with Glycodeoxycholic Acid co-treated with Glycocholic Acid] results in increased expression of JUND mRNA (PMID 32152650)
- [Cyclosporine co-treated with Glycochenodeoxycholic Acid co-treated with Deoxycholic Acid co-treated with Chenodeoxycholic Acid co-treated with Glycodeoxycholic Acid co-treated with Glycocholic Acid] results in increased expression of JUND mRNA (PMID 32152650)
- [nefazodone co-treated with Glycochenodeoxycholic Acid co-treated with Deoxycholic Acid co-treated with Chenodeoxycholic Acid co-treated with Glycodeoxycholic Acid co-treated with Glycocholic Acid] results in increased expression of JUND mRNA (PMID 32152650)
- [Acetaminophen co-treated with Glycochenodeoxycholic Acid co-treated with Deoxycholic Acid co-treated with Chenodeoxycholic Acid co-treated with Glycodeoxycholic Acid co-treated with Glycocholic Acid] results in decreased expression of KCNJ16 mRNA (PMID 34589561)
- [6-hydroxy-5-((p- sulfophenyl)azo)-2-naphthalenesulfonic acid disodium salt co-treated with Glycochenodeoxycholic Acid co-treated with Deoxycholic Acid co-treated with Chenodeoxycholic Acid co-treated with Glycodeoxycholic Acid co-treated with Glycocholic Acid] results in decreased expression of KIF14 mRNA (PMID 34589561)
- [6-hydroxy-5-((p- sulfophenyl)azo)-2-naphthalenesulfonic acid disodium salt co-treated with Glycochenodeoxycholic Acid co-treated with Deoxycholic Acid co-treated with Chenodeoxycholic Acid co-treated with Glycodeoxycholic Acid co-treated with Glycocholic Acid] results in decreased expression of KIF20A mRNA (PMID 34589561)
- [Acetaminophen co-treated with Glycochenodeoxycholic Acid co-treated with Deoxycholic Acid co-treated with Chenodeoxycholic Acid co-treated with Glycodeoxycholic Acid co-treated with Glycocholic Acid] results in increased expression of KITLG mRNA (PMID 34589561)
- [Glycochenodeoxycholic Acid co-treated with Deoxycholic Acid co-treated with Chenodeoxycholic Acid co-treated with Glycodeoxycholic Acid co-treated with Glycocholic Acid] results in decreased expression of KMO mRNA (PMID 34589561)
- [6-hydroxy-5-((p- sulfophenyl)azo)-2-naphthalenesulfonic acid disodium salt co-treated with Glycochenodeoxycholic Acid co-treated with Deoxycholic Acid co-treated with Chenodeoxycholic Acid co-treated with Glycodeoxycholic Acid co-treated with Glycocholic Acid] results in increased expression of KRT222 mRNA (PMID 34589561)
- [Glycochenodeoxycholic Acid co-treated with Deoxycholic Acid co-treated with Chenodeoxycholic Acid co-treated with Glycodeoxycholic Acid co-treated with Glycocholic Acid] results in increased expression of KRT222 mRNA (PMID 34589561)
- [Glycochenodeoxycholic Acid co-treated with Deoxycholic Acid co-treated with Chenodeoxycholic Acid co-treated with Glycodeoxycholic Acid co-treated with Glycocholic Acid co-treated with Acetaminophen] results in decreased expression of KYNU mRNA (PMID 33819548)
- [Glycochenodeoxycholic Acid co-treated with Deoxycholic Acid co-treated with Chenodeoxycholic Acid co-treated with Glycodeoxycholic Acid co-treated with Glycocholic Acid co-treated with Atazanavir Sulfate] results in increased expression of KYNU mRNA (PMID 33819548)
- [Glycochenodeoxycholic Acid co-treated with Deoxycholic Acid co-treated with Chenodeoxycholic Acid co-treated with Glycodeoxycholic Acid co-treated with Glycocholic Acid co-treated with Cyclosporine] results in increased expression of KYNU mRNA (PMID 33819548)
- [Glycochenodeoxycholic Acid co-treated with Deoxycholic Acid co-treated with Chenodeoxycholic Acid co-treated with Glycodeoxycholic Acid co-treated with Glycocholic Acid co-treated with nefazodone] results in increased expression of KYNU mRNA (PMID 33819548)
- [6-hydroxy-5-((p- sulfophenyl)azo)-2-naphthalenesulfonic acid disodium salt co-treated with Glycochenodeoxycholic Acid co-treated with Deoxycholic Acid co-treated with Chenodeoxycholic Acid co-treated with Glycodeoxycholic Acid co-treated with Glycocholic Acid] results in increased expression of LAMA1 mRNA (PMID 34589561)
- [Triclosan co-treated with Glycochenodeoxycholic Acid co-treated with Deoxycholic Acid co-treated with Chenodeoxycholic Acid co-treated with Glycodeoxycholic Acid co-treated with Glycocholic Acid] results in increased expression of LAMP3 mRNA (PMID 34589561)
- [6-hydroxy-5-((p- sulfophenyl)azo)-2-naphthalenesulfonic acid disodium salt co-treated with Glycochenodeoxycholic Acid co-treated with Deoxycholic Acid co-treated with Chenodeoxycholic Acid co-treated with Glycodeoxycholic Acid co-treated with Glycocholic Acid] results in decreased expression of LBP mRNA (PMID 34589561)
- [Glycochenodeoxycholic Acid co-treated with Deoxycholic Acid co-treated with Chenodeoxycholic Acid co-treated with Glycodeoxycholic Acid co-treated with Glycocholic Acid co-treated with 6-hydroxy-5-((p- sulfophenyl)azo)-2-naphthalenesulfonic acid disodium salt] results in decreased expression of LBP mRNA (PMID 33819548)
- [Glycochenodeoxycholic Acid co-treated with Deoxycholic Acid co-treated with Chenodeoxycholic Acid co-treated with Glycodeoxycholic Acid co-treated with Glycocholic Acid co-treated with Acetaminophen] results in decreased expression of LBP mRNA (PMID 33819548)
- [Glycochenodeoxycholic Acid co-treated with Deoxycholic Acid co-treated with Chenodeoxycholic Acid co-treated with Glycodeoxycholic Acid co-treated with Glycocholic Acid co-treated with Atazanavir Sulfate] results in decreased expression of LBP mRNA (PMID 33819548)
- [Glycochenodeoxycholic Acid co-treated with Deoxycholic Acid co-treated with Chenodeoxycholic Acid co-treated with Glycodeoxycholic Acid co-treated with Glycocholic Acid co-treated with Cyclosporine] results in decreased expression of LBP mRNA (PMID 33819548)
- [Glycochenodeoxycholic Acid co-treated with Deoxycholic Acid co-treated with Chenodeoxycholic Acid co-treated with Glycodeoxycholic Acid co-treated with Glycocholic Acid co-treated with nefazodone] results in decreased expression of LBP mRNA (PMID 33819548)
- [Glycochenodeoxycholic Acid co-treated with Deoxycholic Acid co-treated with Chenodeoxycholic Acid co-treated with Glycodeoxycholic Acid co-treated with Glycocholic Acid] results in decreased expression of LBP mRNA (PMID 33819548)
- [Acetaminophen co-treated with Glycochenodeoxycholic Acid co-treated with Deoxycholic Acid co-treated with Chenodeoxycholic Acid co-treated with Glycodeoxycholic Acid co-treated with Glycocholic Acid] results in increased expression of LCN2 mRNA (PMID 34589561)
- [Tartrazine co-treated with Glycochenodeoxycholic Acid co-treated with Deoxycholic Acid co-treated with Chenodeoxycholic Acid co-treated with Glycodeoxycholic Acid co-treated with Glycocholic Acid] results in increased expression of LCN2 mRNA (PMID 34589561)
- [Glycochenodeoxycholic Acid co-treated with Deoxycholic Acid co-treated with Chenodeoxycholic Acid co-treated with Glycodeoxycholic Acid co-treated with Glycocholic Acid co-treated with Acetaminophen] results in decreased expression of LDLR mRNA (PMID 33819548)
- [Glycochenodeoxycholic Acid co-treated with Deoxycholic Acid co-treated with Chenodeoxycholic Acid co-treated with Glycodeoxycholic Acid co-treated with Glycocholic Acid co-treated with Atazanavir Sulfate] results in increased expression of LDLR mRNA (PMID 33819548)
- [Glycochenodeoxycholic Acid co-treated with Deoxycholic Acid co-treated with Chenodeoxycholic Acid co-treated with Glycodeoxycholic Acid co-treated with Glycocholic Acid co-treated with Cyclosporine] results in increased expression of LDLR mRNA (PMID 33819548)
- [Glycochenodeoxycholic Acid co-treated with Deoxycholic Acid co-treated with Chenodeoxycholic Acid co-treated with Glycodeoxycholic Acid co-treated with Glycocholic Acid co-treated with nefazodone] results in increased expression of LDLR mRNA (PMID 33819548)
- [Tartrazine co-treated with Glycochenodeoxycholic Acid co-treated with Deoxycholic Acid co-treated with Chenodeoxycholic Acid co-treated with Glycodeoxycholic Acid co-treated with Glycocholic Acid] results in decreased expression of LEAP2 mRNA (PMID 34589561)
- [Glycochenodeoxycholic Acid co-treated with Deoxycholic Acid co-treated with Chenodeoxycholic Acid co-treated with Glycodeoxycholic Acid co-treated with Glycocholic Acid co-treated with Acetaminophen] results in decreased expression of LIPC mRNA (PMID 33819548)
- [Glycochenodeoxycholic Acid co-treated with Deoxycholic Acid co-treated with Chenodeoxycholic Acid co-treated with Glycodeoxycholic Acid co-treated with Glycocholic Acid co-treated with Atazanavir Sulfate] results in decreased expression of LIPC mRNA (PMID 33819548)
- [Glycochenodeoxycholic Acid co-treated with Deoxycholic Acid co-treated with Chenodeoxycholic Acid co-treated with Glycodeoxycholic Acid co-treated with Glycocholic Acid co-treated with Cyclosporine] results in decreased expression of LIPC mRNA (PMID 33819548)
- [Glycochenodeoxycholic Acid co-treated with Deoxycholic Acid co-treated with Chenodeoxycholic Acid co-treated with Glycodeoxycholic Acid co-treated with Glycocholic Acid co-treated with nefazodone] results in decreased expression of LIPC mRNA (PMID 33819548)
- [Glycochenodeoxycholic Acid co-treated with Deoxycholic Acid co-treated with Chenodeoxycholic Acid co-treated with Glycodeoxycholic Acid co-treated with Glycocholic Acid co-treated with Tartrazine] results in decreased expression of LIPC mRNA (PMID 33819548)
- [Glycochenodeoxycholic Acid co-treated with Deoxycholic Acid co-treated with Chenodeoxycholic Acid co-treated with Glycodeoxycholic Acid co-treated with Glycocholic Acid] results in decreased expression of LIPC mRNA (PMID 33819548)
- [Acetaminophen co-treated with Glycochenodeoxycholic Acid co-treated with Deoxycholic Acid co-treated with Chenodeoxycholic Acid co-treated with Glycodeoxycholic Acid co-treated with Glycocholic Acid] results in increased expression of LMO4 mRNA (PMID 34589561)
- [Glycochenodeoxycholic Acid co-treated with Deoxycholic Acid co-treated with Chenodeoxycholic Acid co-treated with Glycodeoxycholic Acid co-treated with Glycocholic Acid co-treated with Acetaminophen] results in decreased expression of LY96 mRNA (PMID 33819548)
- [Glycochenodeoxycholic Acid co-treated with Deoxycholic Acid co-treated with Chenodeoxycholic Acid co-treated with Glycodeoxycholic Acid co-treated with Glycocholic Acid co-treated with Atazanavir Sulfate] results in increased expression of LY96 mRNA (PMID 33819548)
- [Glycochenodeoxycholic Acid co-treated with Deoxycholic Acid co-treated with Chenodeoxycholic Acid co-treated with Glycodeoxycholic Acid co-treated with Glycocholic Acid co-treated with Cyclosporine] results in increased expression of LY96 mRNA (PMID 33819548)
- [Glycochenodeoxycholic Acid co-treated with Deoxycholic Acid co-treated with Chenodeoxycholic Acid co-treated with Glycodeoxycholic Acid co-treated with Glycocholic Acid co-treated with nefazodone] results in increased expression of LY96 mRNA (PMID 33819548)
- [Glycochenodeoxycholic Acid co-treated with Deoxycholic Acid co-treated with Chenodeoxycholic Acid co-treated with Glycodeoxycholic Acid co-treated with Glycocholic Acid co-treated with Tartrazine] results in increased expression of LY96 mRNA (PMID 33819548)
- [Cyclosporine co-treated with Glycochenodeoxycholic Acid co-treated with Deoxycholic Acid co-treated with Chenodeoxycholic Acid co-treated with Glycodeoxycholic Acid co-treated with Glycocholic Acid] results in decreased expression of MAF mRNA (PMID 32152650)
- [Glycochenodeoxycholic Acid co-treated with Deoxycholic Acid co-treated with Chenodeoxycholic Acid co-treated with Glycodeoxycholic Acid co-treated with Glycocholic Acid co-treated with 6-hydroxy-5-((p- sulfophenyl)azo)-2-naphthalenesulfonic acid disodium salt] results in decreased expression of MAF mRNA (PMID 33819548)
- [Glycochenodeoxycholic Acid co-treated with Deoxycholic Acid co-treated with Chenodeoxycholic Acid co-treated with Glycodeoxycholic Acid co-treated with Glycocholic Acid co-treated with Acetaminophen] results in increased expression of MAF mRNA (PMID 33819548)
- [Glycochenodeoxycholic Acid co-treated with Deoxycholic Acid co-treated with Chenodeoxycholic Acid co-treated with Glycodeoxycholic Acid co-treated with Glycocholic Acid co-treated with Tartrazine] results in decreased expression of MAF mRNA (PMID 33819548)
- [Glycochenodeoxycholic Acid co-treated with Deoxycholic Acid co-treated with Chenodeoxycholic Acid co-treated with Glycodeoxycholic Acid co-treated with Glycocholic Acid co-treated with Triclosan] results in decreased expression of MAF mRNA (PMID 33819548)
- [nefazodone co-treated with Glycochenodeoxycholic Acid co-treated with Deoxycholic Acid co-treated with Chenodeoxycholic Acid co-treated with Glycodeoxycholic Acid co-treated with Glycocholic Acid] results in decreased expression of MAF mRNA (PMID 32152650)
- [Atazanavir Sulfate co-treated with Glycochenodeoxycholic Acid co-treated with Deoxycholic Acid co-treated with Chenodeoxycholic Acid co-treated with Glycodeoxycholic Acid co-treated with Glycocholic Acid] results in increased expression of MAFF mRNA (PMID 32152650)
- [Cyclosporine co-treated with Glycochenodeoxycholic Acid co-treated with Deoxycholic Acid co-treated with Chenodeoxycholic Acid co-treated with Glycodeoxycholic Acid co-treated with Glycocholic Acid] results in increased expression of MAFF mRNA (PMID 32152650)
- [Glycochenodeoxycholic Acid co-treated with Deoxycholic Acid co-treated with Chenodeoxycholic Acid co-treated with Glycodeoxycholic Acid co-treated with Glycocholic Acid co-treated with 6-hydroxy-5-((p- sulfophenyl)azo)-2-naphthalenesulfonic acid disodium salt] results in decreased expression of MAFF mRNA (PMID 33819548)
- [Glycochenodeoxycholic Acid co-treated with Deoxycholic Acid co-treated with Chenodeoxycholic Acid co-treated with Glycodeoxycholic Acid co-treated with Glycocholic Acid co-treated with Acetaminophen] results in increased expression of MAFF mRNA (PMID 33819548)
- [Glycochenodeoxycholic Acid co-treated with Deoxycholic Acid co-treated with Chenodeoxycholic Acid co-treated with Glycodeoxycholic Acid co-treated with Glycocholic Acid co-treated with Tartrazine] results in increased expression of MAFF mRNA (PMID 33819548)
- [Glycochenodeoxycholic Acid co-treated with Deoxycholic Acid co-treated with Chenodeoxycholic Acid co-treated with Glycodeoxycholic Acid co-treated with Glycocholic Acid] results in decreased expression of MAFF mRNA (PMID 33819548)
- [nefazodone co-treated with Glycochenodeoxycholic Acid co-treated with Deoxycholic Acid co-treated with Chenodeoxycholic Acid co-treated with Glycodeoxycholic Acid co-treated with Glycocholic Acid] results in increased expression of MAFF mRNA (PMID 32152650)
- [Cyclosporine co-treated with Glycochenodeoxycholic Acid co-treated with Deoxycholic Acid co-treated with Chenodeoxycholic Acid co-treated with Glycodeoxycholic Acid co-treated with Glycocholic Acid] results in increased expression of MAFG mRNA (PMID 32152650)
- [nefazodone co-treated with Glycochenodeoxycholic Acid co-treated with Deoxycholic Acid co-treated with Chenodeoxycholic Acid co-treated with Glycodeoxycholic Acid co-treated with Glycocholic Acid] results in increased expression of MAFG mRNA (PMID 32152650)
- [Cyclosporine co-treated with Glycochenodeoxycholic Acid co-treated with Deoxycholic Acid co-treated with Chenodeoxycholic Acid co-treated with Glycodeoxycholic Acid co-treated with Glycocholic Acid] results in increased expression of MAFK mRNA (PMID 32152650)
- [nefazodone co-treated with Glycochenodeoxycholic Acid co-treated with Deoxycholic Acid co-treated with Chenodeoxycholic Acid co-treated with Glycodeoxycholic Acid co-treated with Glycocholic Acid] results in increased expression of MAFK mRNA (PMID 32152650)
- [Atazanavir Sulfate co-treated with Glycochenodeoxycholic Acid co-treated with Deoxycholic Acid co-treated with Chenodeoxycholic Acid co-treated with Glycodeoxycholic Acid co-treated with Glycocholic Acid] results in increased expression of MAP1LC3B mRNA (PMID 32152650)
- [Cyclosporine co-treated with Glycochenodeoxycholic Acid co-treated with Deoxycholic Acid co-treated with Chenodeoxycholic Acid co-treated with Glycodeoxycholic Acid co-treated with Glycocholic Acid] results in increased expression of MAP1LC3B mRNA (PMID 32152650)
- [nefazodone co-treated with Glycochenodeoxycholic Acid co-treated with Deoxycholic Acid co-treated with Chenodeoxycholic Acid co-treated with Glycodeoxycholic Acid co-treated with Glycocholic Acid] results in increased expression of MAP1LC3B mRNA (PMID 32152650)
- [Cyclosporine co-treated with Glycochenodeoxycholic Acid co-treated with Deoxycholic Acid co-treated with Chenodeoxycholic Acid co-treated with Glycodeoxycholic Acid co-treated with Glycocholic Acid] results in increased expression of MAP2K1 mRNA (PMID 32152650)
- [Cyclosporine co-treated with Glycochenodeoxycholic Acid co-treated with Deoxycholic Acid co-treated with Chenodeoxycholic Acid co-treated with Glycodeoxycholic Acid co-treated with Glycocholic Acid] results in increased expression of MAP2K2 mRNA (PMID 32152650)
- [Glycochenodeoxycholic Acid co-treated with Deoxycholic Acid co-treated with Chenodeoxycholic Acid co-treated with Glycodeoxycholic Acid co-treated with Glycocholic Acid co-treated with Acetaminophen] results in increased expression of MAP2K2 mRNA (PMID 33819548)
- [Glycochenodeoxycholic Acid co-treated with Deoxycholic Acid co-treated with Chenodeoxycholic Acid co-treated with Glycodeoxycholic Acid co-treated with Glycocholic Acid co-treated with Tartrazine] results in increased expression of MAP2K2 mRNA (PMID 33819548)
- [Atazanavir Sulfate co-treated with Glycochenodeoxycholic Acid co-treated with Deoxycholic Acid co-treated with Chenodeoxycholic Acid co-treated with Glycodeoxycholic Acid co-treated with Glycocholic Acid] results in decreased expression of MAP2K6 mRNA (PMID 32152650)
- [Cyclosporine co-treated with Glycochenodeoxycholic Acid co-treated with Deoxycholic Acid co-treated with Chenodeoxycholic Acid co-treated with Glycodeoxycholic Acid co-treated with Glycocholic Acid] results in decreased expression of MAP2K6 mRNA (PMID 32152650)
- [Glycochenodeoxycholic Acid co-treated with Deoxycholic Acid co-treated with Chenodeoxycholic Acid co-treated with Glycodeoxycholic Acid co-treated with Glycocholic Acid co-treated with 6-hydroxy-5-((p- sulfophenyl)azo)-2-naphthalenesulfonic acid disodium salt] results in increased expression of MAP2K6 mRNA (PMID 33819548)
- [Glycochenodeoxycholic Acid co-treated with Deoxycholic Acid co-treated with Chenodeoxycholic Acid co-treated with Glycodeoxycholic Acid co-treated with Glycocholic Acid co-treated with Acetaminophen] results in decreased expression of MAP2K6 mRNA (PMID 33819548)
- [Glycochenodeoxycholic Acid co-treated with Deoxycholic Acid co-treated with Chenodeoxycholic Acid co-treated with Glycodeoxycholic Acid co-treated with Glycocholic Acid co-treated with Tartrazine] results in decreased expression of MAP2K6 mRNA (PMID 33819548)
- [Glycochenodeoxycholic Acid co-treated with Deoxycholic Acid co-treated with Chenodeoxycholic Acid co-treated with Glycodeoxycholic Acid co-treated with Glycocholic Acid co-treated with Triclosan] results in decreased expression of MAP2K6 mRNA (PMID 33819548)
- [nefazodone co-treated with Glycochenodeoxycholic Acid co-treated with Deoxycholic Acid co-treated with Chenodeoxycholic Acid co-treated with Glycodeoxycholic Acid co-treated with Glycocholic Acid] results in decreased expression of MAP2K6 mRNA (PMID 32152650)
- [Glycochenodeoxycholic Acid co-treated with Deoxycholic Acid co-treated with Chenodeoxycholic Acid co-treated with Glycodeoxycholic Acid co-treated with Glycocholic Acid co-treated with Acetaminophen] results in decreased expression of MAP3K5 mRNA (PMID 33819548)
- [Glycochenodeoxycholic Acid co-treated with Deoxycholic Acid co-treated with Chenodeoxycholic Acid co-treated with Glycodeoxycholic Acid co-treated with Glycocholic Acid co-treated with Tartrazine] results in increased expression of MAP3K5 mRNA (PMID 33819548)
- [Cyclosporine co-treated with Glycochenodeoxycholic Acid co-treated with Deoxycholic Acid co-treated with Chenodeoxycholic Acid co-treated with Glycodeoxycholic Acid co-treated with Glycocholic Acid] results in increased expression of MAPK9 mRNA (PMID 32152650)
- [Atazanavir Sulfate co-treated with Glycochenodeoxycholic Acid co-treated with Deoxycholic Acid co-treated with Chenodeoxycholic Acid co-treated with Glycodeoxycholic Acid co-treated with Glycocholic Acid] results in increased expression of MAPKAPK3 mRNA (PMID 32152650)
- [Cyclosporine co-treated with Glycochenodeoxycholic Acid co-treated with Deoxycholic Acid co-treated with Chenodeoxycholic Acid co-treated with Glycodeoxycholic Acid co-treated with Glycocholic Acid] results in increased expression of MAPKAPK3 mRNA (PMID 32152650)
- [Glycochenodeoxycholic Acid co-treated with Deoxycholic Acid co-treated with Chenodeoxycholic Acid co-treated with Glycodeoxycholic Acid co-treated with Glycocholic Acid co-treated with Acetaminophen] results in increased expression of MAPKAPK3 mRNA (PMID 33819548)
- [Glycochenodeoxycholic Acid co-treated with Deoxycholic Acid co-treated with Chenodeoxycholic Acid co-treated with Glycodeoxycholic Acid co-treated with Glycocholic Acid co-treated with Tartrazine] results in increased expression of MAPKAPK3 mRNA (PMID 33819548)
- [nefazodone co-treated with Glycochenodeoxycholic Acid co-treated with Deoxycholic Acid co-treated with Chenodeoxycholic Acid co-treated with Glycodeoxycholic Acid co-treated with Glycocholic Acid] results in increased expression of MAPKAPK3 mRNA (PMID 32152650)
- [6-hydroxy-5-((p- sulfophenyl)azo)-2-naphthalenesulfonic acid disodium salt co-treated with Glycochenodeoxycholic Acid co-treated with Deoxycholic Acid co-treated with Chenodeoxycholic Acid co-treated with Glycodeoxycholic Acid co-treated with Glycocholic Acid] results in decreased expression of MCTP1 mRNA (PMID 34589561)
- [Tartrazine co-treated with Glycochenodeoxycholic Acid co-treated with Deoxycholic Acid co-treated with Chenodeoxycholic Acid co-treated with Glycodeoxycholic Acid co-treated with Glycocholic Acid] results in increased expression of MEDAG mRNA (PMID 34589561)
- [Glycochenodeoxycholic Acid co-treated with Deoxycholic Acid co-treated with Chenodeoxycholic Acid co-treated with Glycodeoxycholic Acid co-treated with Glycocholic Acid] results in increased expression of MFSD2A mRNA (PMID 34589561)
- [Glycochenodeoxycholic Acid co-treated with Deoxycholic Acid co-treated with Chenodeoxycholic Acid co-treated with Glycodeoxycholic Acid co-treated with Glycocholic Acid co-treated with 6-hydroxy-5-((p- sulfophenyl)azo)-2-naphthalenesulfonic acid disodium salt] results in increased expression of MGST1 mRNA (PMID 33819548)
- [Glycochenodeoxycholic Acid co-treated with Deoxycholic Acid co-treated with Chenodeoxycholic Acid co-treated with Glycodeoxycholic Acid co-treated with Glycocholic Acid co-treated with Acetaminophen] results in decreased expression of MGST1 mRNA (PMID 33819548)
- [Glycochenodeoxycholic Acid co-treated with Deoxycholic Acid co-treated with Chenodeoxycholic Acid co-treated with Glycodeoxycholic Acid co-treated with Glycocholic Acid co-treated with Tartrazine] results in increased expression of MGST1 mRNA (PMID 33819548)
- [Cyclosporine co-treated with Glycochenodeoxycholic Acid co-treated with Deoxycholic Acid co-treated with Chenodeoxycholic Acid co-treated with Glycodeoxycholic Acid co-treated with Glycocholic Acid] results in decreased expression of MGST2 mRNA (PMID 32152650)
- [Glycochenodeoxycholic Acid co-treated with Deoxycholic Acid co-treated with Chenodeoxycholic Acid co-treated with Glycodeoxycholic Acid co-treated with Glycocholic Acid co-treated with Acetaminophen] results in decreased expression of MGST2 mRNA (PMID 33819548)
- [Glycochenodeoxycholic Acid co-treated with Deoxycholic Acid co-treated with Chenodeoxycholic Acid co-treated with Glycodeoxycholic Acid co-treated with Glycocholic Acid co-treated with Cyclosporine] results in decreased expression of MGST2 mRNA (PMID 33819548)
- [Glycochenodeoxycholic Acid co-treated with Deoxycholic Acid co-treated with Chenodeoxycholic Acid co-treated with Glycodeoxycholic Acid co-treated with Glycocholic Acid co-treated with nefazodone] results in decreased expression of MGST2 mRNA (PMID 33819548)
- [nefazodone co-treated with Glycochenodeoxycholic Acid co-treated with Deoxycholic Acid co-treated with Chenodeoxycholic Acid co-treated with Glycodeoxycholic Acid co-treated with Glycocholic Acid] results in decreased expression of MGST2 mRNA (PMID 32152650)
- [Atazanavir Sulfate co-treated with Glycochenodeoxycholic Acid co-treated with Deoxycholic Acid co-treated with Chenodeoxycholic Acid co-treated with Glycodeoxycholic Acid co-treated with Glycocholic Acid] results in increased expression of MLKL mRNA (PMID 32152650)
- [Cyclosporine co-treated with Glycochenodeoxycholic Acid co-treated with Deoxycholic Acid co-treated with Chenodeoxycholic Acid co-treated with Glycodeoxycholic Acid co-treated with Glycocholic Acid] results in increased expression of MLKL mRNA (PMID 32152650)
- [Glycochenodeoxycholic Acid co-treated with Deoxycholic Acid co-treated with Chenodeoxycholic Acid co-treated with Glycodeoxycholic Acid co-treated with Glycocholic Acid co-treated with Acetaminophen] results in decreased expression of MLKL mRNA (PMID 33819548)
- [Glycochenodeoxycholic Acid co-treated with Deoxycholic Acid co-treated with Chenodeoxycholic Acid co-treated with Glycodeoxycholic Acid co-treated with Glycocholic Acid co-treated with Atazanavir Sulfate] results in increased expression of MLKL mRNA (PMID 33819548)
- [Glycochenodeoxycholic Acid co-treated with Deoxycholic Acid co-treated with Chenodeoxycholic Acid co-treated with Glycodeoxycholic Acid co-treated with Glycocholic Acid co-treated with Cyclosporine] results in increased expression of MLKL mRNA (PMID 33819548)
- [Glycochenodeoxycholic Acid co-treated with Deoxycholic Acid co-treated with Chenodeoxycholic Acid co-treated with Glycodeoxycholic Acid co-treated with Glycocholic Acid co-treated with Tartrazine] results in increased expression of MLKL mRNA (PMID 33819548)
- [nefazodone co-treated with Glycochenodeoxycholic Acid co-treated with Deoxycholic Acid co-treated with Chenodeoxycholic Acid co-treated with Glycodeoxycholic Acid co-treated with Glycocholic Acid] results in increased expression of MLKL mRNA (PMID 32152650)
- [Tartrazine co-treated with Glycochenodeoxycholic Acid co-treated with Deoxycholic Acid co-treated with Chenodeoxycholic Acid co-treated with Glycodeoxycholic Acid co-treated with Glycocholic Acid] results in increased expression of MMP1 mRNA (PMID 34589561)
- [Acetaminophen co-treated with Glycochenodeoxycholic Acid co-treated with Deoxycholic Acid co-treated with Chenodeoxycholic Acid co-treated with Glycodeoxycholic Acid co-treated with Glycocholic Acid] results in increased expression of MMP10 mRNA (PMID 34589561)
- [Glycochenodeoxycholic Acid co-treated with Deoxycholic Acid co-treated with Chenodeoxycholic Acid co-treated with Glycodeoxycholic Acid co-treated with Glycocholic Acid] results in increased expression of MMP10 mRNA (PMID 34589561)
